Nuclear receptor coactivator 6 (gene NCOA6, UniProt Q14686, HMDBP10825, locus 20q11); also called ASC-2, Activating signal cointegrator 2, Amplified in breast cancer protein 3, Cancer-amplified transcriptional coactivator ASC-2, NRC RAP250, Nuclear receptor coactivator RAP250, Nuclear receptor-activating protein, 250 kDa, PPAR-interacting protein, PRIP, Peroxisome proliferator-activated receptor-interacting protein, Thyroid hormone receptor-binding protein

Organism: Homo sapiens
Location: Nucleus
General function: Involved in chromatin binding
Specific function: Nuclear receptor coactivator that directly binds nuclear receptors and stimulates the transcriptional activities in a hormone-dependent fashion. Coactivates expression in an agonist- and AF2-dependent manner. Involved in the coactivation of different nuclear receptors, such as for steroids (GR and ERs), retinoids (RARs and RXRs), thyroid hormone (TRs), vitamin D3 (VDR) and prostanoids (PPARs). Probably functions as a general coactivator, rather than just a nuclear receptor coactivator. May also be involved in the coactivation of the NF-kappa-B pathway. May coactivate expression via a remodeling of chromatin and its interaction with histone acetyltransferase proteins

Associated metabolites:
Vitamin D3

References:
PMID 15489334, PMID 15302935, PMID 10823961, PMID 10866662, PMID 11780052, PMID 10567404, PMID 12168954, PMID 16959974, PMID 10681503, PMID 8724849, PMID 12039952, PMID 17500065, PMID 12482968, PMID 11517327, PMID 11443112, PMID 12215545, PMID 11773444